Pathway figure: A modeled signaling pathway using a G Protein Coupled Receptor activation as an example
Paper: Computational Models Accurately Predict Multi-Cell Biomarker Profiles in Inflammation and Cancer. Carol L. Fischer, et al. Sci Rep. 2019;9:10877. PMC6659691, Figure 2
Text mining of the figure suggests these Homo sapiens genes: OTP, AR, GNAS

Caption: A schematic representation of a modeled signaling pathway using a G Protein Coupled Receptor activation as an example. (A) In an illustrated pathway, the ligand (1) binds to the G protein coupled receptor (2). The G protein (α,β,γ) exchanges GDP for GTP and dissociates into the Gαs/i and the Gβγ subunits (3, 4, 5). The activated αs unit activates (6) and the activated αi subunit inhibits (7) adenylyl cyclase (8, 9) conversion of ATP to cAMP (10). We included PMID references that support each step throughout the pathway. (B) In a static representation of this pathway, the ligand PGE2 (1) binds to the G protein coupled receptor PTGER4 (2) in an activation pathway (green line) and PGE2 binds to GPR44 (11) in an inhibition pathway (red line). In the activation pathway, activated PTGER4_act, combines with inactive G protein (α,β,γ) (3) to form PTGER4act_GDP_GNAS_GNBC. PTGER4 and activated Gβγ subunit GNBC (5) dissociate. Activated Gαs/i subunit (4) provides the activation signal (8) to adenlyl cyclase ADCY1 to ADCY1_act (9) for the conversion of ATP to cAMP (10). In an inhibition pathway, activated GPR44_act combines with the inactive G protein (α, β, γ) GDP_GNAI_GNBC (3) to form GPR44_act_GDP_GNAI_GNBC. GPR44 and activated Gβγ subunit GNBC (5) dissociate. Activated Gαs/i subunit GTP_GNAI is inhibitory (7) to adenlyl cyclase ADCY1 to ADCY1_act (9) for the conversion of ATP to cAMP (10). (C) Dynamism is assigned to the static model at every step as illustrated for PGE2 binding to GPR44 (5) in the Activation Connector and at the activation and inhibition of the Reaction (3) of adenlyl cyclase ADCY1 to ADCY1_act (1, 2, 3) in the Input/Output Connector (4) per Michaelis Menton kinetic equations containing reactant concentrations and rate of reactions (Vmax). (A) Was adapted from Molecular Biology of the Cell, 3th Edition. Copyright © 2015 by Bruce Alberts, Alexander Johnson, Julian Lewis, David Morgan, Martin Raff, Keith Roberts, and Peter Walter. Used with permission of the publisher, W. W. Norton & Company, Inc. All rights reserved.
